MAFG (v-maf musculoaponeurotic fibrosarcoma oncogene homolog G (avian))
Signalling relations curated in SPIKE. Organism: Homo sapiens.

Member of: MAF (family); SMAFs (family)
Interacts with: DDIT3 (IP) [PMID 16189514]; CHD3 (IP) [PMID 16169070]; MED31 (IP) [PMID 16169070]; JUNB (IP) [PMID 16189514]; NFE2L1 (IP) [PMID 16189514]; NFE2 (IP) [PMID 16189514]; NFE2L2 (IP) [PMID 16189514, 18585411]; PAX6 (IP) [PMID 16189514]; VIM (IP) [PMID 16169070]; HIF1A [PMID 18538669]